MNXR179878: R_malonyl_CoA_feruloyl_CoA_malonyltransferase__cyclizing_

Reaction: 29 malonyl-CoA (MNXM1106093) + 27 (E)-feruloyl-CoA (MNXM1369395) = 21 CO2 (MNXM13) + 21 homoeriodictyol chalcone (MNXM5784) + 56 CoA (MNXM727276)
Not balanced or not checked.
Compounds:
- malonyl-CoA (MNXM1106093; chebi:57384), C24H33N7O19P3S, charge -5, SMILES CC(C)(COP(=O)([O-])OP(=O)([O-])OC[C@H]1O[C@@H](N2C=NC3=C2N=CN=C3N)[C@H](O)[C@@H]1OP(=O)([O-])[O-])[C@@H](O)C(=O)NCCC(=O)NCCSC(=O)CC(=O)[O-]
- (E)-feruloyl-CoA (MNXM1369395; chebi:87305), C31H40N7O19P3S, charge -4, SMILES COC1=CC(/C=C/C(=O)SCCNC(=O)CCNC(=O)[C@H](O)C(C)(C)COP(=O)([O-])OP(=O)([O-])OC[C@H]2O[C@@H](N3C=NC4=C3N=CN=C4N)[C@H](O)[C@@H]2OP(=O)([O-])[O-])=CC=C1O
- CO2 (MNXM13; chebi:16526), CO2, charge 0, SMILES O=C=O
- homoeriodictyol chalcone (MNXM5784; chebi:80485), C16H14O6, charge 0, SMILES COC1=C(O)C=CC(/C=C/C(=O)C2=C(O)C=C(O)C=C2O)=C1
- CoA (MNXM727276; chebi:57287), C21H32N7O16P3S, charge -4, SMILES CC(C)(COP(=O)([O-])OP(=O)([O-])OC[C@H]1O[C@@H](N2C=NC3=C2N=CN=C3N)[C@H](O)[C@@H]1OP(=O)([O-])[O-])[C@@H](O)C(=O)NCCC(=O)NCCS

The same reaction in each source database:
- ModelSEED rxn31542 (R_malonyl_CoA_feruloyl_CoA_malonyltransferase__cyclizing_; R_R07989_c; R_malonyl_CoA_feruloyl_CoA_malonyltransferase_cyclizing_): 28 H+ + 29 Malonyl-CoA + 27 Feruloyl-CoA = 56 CoA + 21 CO2 + 21 Homoeriodictyol chalcone
